Caption: The TGF-β signaling pathway: at the blood-brain barrier, TGF-β signaling is mediated by 2 distinct receptors designated activin receptor–like kinase 1 (ALK-1) and ALK-5. Activation of ALK-1 by binding of BMP-9 triggers phosphorylation of Smads 1, 5, and 8, whereas activation of ALK-5 via TGF-β triggers phosphorylation of Smads 2 and 3. Once phosphorylated, these Smad signal-transducing proteins bind to the common Smad (ie, Smad4) and form a complex that translocates into the nucleus and regulate transcription of target genes. TF indicates transcription factor; TGF-β, transforming growth factor β. Figure is an original and previously unpublished drawing.
Paper: Role of Transporters in Central Nervous System Drug Delivery and Blood-Brain Barrier Protection: Relevance to Treatment of Stroke. Hrvoje Brzica, et al. J Cent Nerv Syst Dis. 2017;9:1179573517693802. PMC5392046, Figure 3
Pathway figure: TGFB signaling pathway: at the blood-brain barrier, TGFB signaling is mediated by 2 distinct receptors designated activin receptor–like kinase 1 (ALK-1) and ALK-5
